A human gene variant entry

[Variations]
* mutations; OmimVar: 185470

[Networks]
* Citrate cycle and pyruvate metabolism (nt06031)
* Thermogenesis (nt06529)

[Diseases]
* Mitochondrial complex II deficiency (H02005)

The variant described above: SDHB deficiency
KEGG variant 6390v1, Homo sapiens
Type: Loss of function
Gene: SDHB  succinate dehydrogenase complex iron sulfur subunit B

[References]
* Alston CL et al. Recessive germline SDHA and SDHB mutations causing leukodystrophy and isolated mitochondrial complex II deficiency. J Med Genet 49:569-77 (2012) doi:10.1136/jmedgenet-2012-101146
